NR0B2: innate immunity interactions
Curated in InnateDB. Organism: Homo sapiens.

VDR physically associates with NR0B2 (physical association). two hybrid, PMID 15604093